Pathway: benzoate degradation via hydroxylation
Organism: Pseudomonas sp. (strain CF600)

Class: Aromatic compound metabolism

Member: Metapyrocatechase, gene dmpB, UniProt P17262, EC 1.13.11.2
  catechol + O2 = (2Z,4E)-2-hydroxy-6-oxohexa-2,4-dienoate + H(+) [RHEA:17337]
  Cofactors: Fe(2+)
Member: 2-hydroxymuconic semialdehyde dehydrogenase, gene dmpC, UniProt P19059, EC 1.2.1.85
  (2Z,4E)-2-hydroxy-6-oxohexa-2,4-dienoate + NAD(+) + H2O = (2Z,4E)-2-hydroxyhexa-2,4-dienedioate + NADH + 2 H(+) [RHEA:34219]
  Function: 2-hydroxymuconic acid semialdehyde can be converted to 2-hydroxypent-2,4-dienoate either directly by the action of 2-hydroxymuconic semialdehyde hydrolase (HMSH) or by the action of three sequential enzymes, the first of which is HMSD.
Member: 2-hydroxymuconate semialdehyde hydrolase, gene dmpD, UniProt P19076, EC 3.7.1.9
  (2Z,4E)-2-hydroxy-6-oxohexa-2,4-dienoate + H2O = 2-oxopent-4-enoate + formate + H(+) [RHEA:14549]
Member: 4-hydroxy-2-oxovalerate aldolase, gene dmpG, UniProt P51016, EC 4.1.3.39
  (S)-4-hydroxy-2-oxopentanoate = acetaldehyde + pyruvate [RHEA:22624] PMID:8419288
  Regulation: Six- to eight-fold activated by Mn(2+). Retains residual activity after EDTA treatment in vitro. Also activated by NADH and, to a lesser extent, by NAD(+). Strongly inhibited by Zn(2+). Mg(2+) and Ca(2+) have no effect on enzymatic activity.
  Function: Catalyzes the retro-aldol cleavage of 4-hydroxy-2-oxopentanoate to pyruvate and acetaldehyde. Is involved in the meta-cleavage pathway for the degradation of aromatic compounds such as phenols, cresols and catechols.
Member: 2-oxo-3-hexenedioate decarboxylase, gene dmpH, UniProt P49156, EC 4.1.1.77
  (3E)-2-oxohex-3-enedioate + H(+) = 2-oxopent-4-enoate + CO2 [RHEA:24260]
